L-tryptophan biosynthesis in Saccharolobus islandicus (strain M.16.27) (Sulfolobus islandicus)

Class: Amino-acid biosynthesis

Sub-pathway: L-tryptophan from chorismate
Step 2 of 5: Anthranilate phosphoribosyltransferase, gene trpD (M1627_1380), UniProt C3N5I8, EC 2.4.2.18
  N-(5-phospho-beta-D-ribosyl)anthranilate + diphosphate = 5-phospho-alpha-D-ribose 1-diphosphate + anthranilate [RHEA:11768]
  Cofactors: Mg(2+)
  Function: Catalyzes the transfer of the phosphoribosyl group of 5-phosphorylribose-1-pyrophosphate (PRPP) to anthranilate to yield N-(5'-phosphoribosyl)-anthranilate (PRA).
  Evidence for the pathway: by sequence model
